Cd74
Organism: Mus musculus
Protein name: H-2 class II histocompatibility antigen gamma chain

Receptors in cell-cell communication lists:
1. App (Amyloid-beta precursor protein): listed by Baccin 2020; most lists have ligand and receptor the other way round; membrane ligand; curators' verdict: incorrect